MNXR175587: acylglucosamine 2-epimerase

Reaction: CPD-1109 = N-acyl-beta-D-glucosamine
Not balanced or not checked.
Compounds:
- CPD-1109 (MNXM507006; seedM:cpd22881), C7H12NO6*, charge 0, SMILES [*]C(=O)N[C@@H]1C(O)O[C@H](CO)[C@@H](O)[C@@H]1O
- N-acyl-beta-D-glucosamine (MNXM737381; chebi:63121), C7H12NO6*, charge 0, SMILES [*]C(=O)N[C@@H]1[C@@H](O)[C@H](O)[C@@H](CO)O[C@H]1O
EC numbers: 5.1.3.8 (N-acylglucosamine 2-epimerase)

The same reaction in each source database:
- ModelSEED rxn20231 (acylglucosamine 2-epimerase; N-ACYLGLUCOSAMINE-2-EPIMERASE-RXN.c; N-acetylglucosamine 2-epimerase; N-acyl-D-glucosamine 2-epimerase; N-acylglucosamine 2-epimerase): CPD-270 = CPD-1109
